Cellulose (part 15 of 17)
Mus musculus, Comparative Toxicogenomics Database, MeSH D002482

- [perfluorooctane sulfonic acid co-treated with Cellulose] results in increased expression of SPTLC1 mRNA (PMID 36331819)
- [perfluorooctane sulfonic acid co-treated with Cellulose] results in increased expression of SPTLC2 mRNA (PMID 36331819)
- [perfluorooctane sulfonic acid co-treated with Cellulose] results in increased expression of SPTLC3 mRNA (PMID 36331819)
- [perfluorooctane sulfonic acid co-treated with Cellulose] results in increased expression of SPTSSA mRNA (PMID 36331819)
- [perfluorooctane sulfonic acid co-treated with Cellulose] results in decreased expression of SPTY2D1 mRNA (PMID 36331819)
- [perfluorooctane sulfonic acid co-treated with Cellulose] results in increased expression of SQSTM1 mRNA (PMID 36331819)
- [perfluorooctane sulfonic acid co-treated with Cellulose] results in increased expression of SRC mRNA (PMID 36331819)
- [perfluorooctane sulfonic acid co-treated with Cellulose] results in increased expression of SRD5A3 mRNA (PMID 36331819)
- [perfluorooctane sulfonic acid co-treated with Cellulose] results in decreased expression of SREBF2 mRNA (PMID 36331819)
- [perfluorooctane sulfonic acid co-treated with Cellulose] results in decreased expression of SRGAP3 mRNA (PMID 36331819)
- [perfluorooctane sulfonic acid co-treated with Cellulose] results in increased expression of SRM mRNA (PMID 36331819)
- [perfluorooctane sulfonic acid co-treated with Cellulose] results in increased expression of SRP14 mRNA (PMID 36331819)
- [perfluorooctane sulfonic acid co-treated with Cellulose] results in increased expression of SRP19 mRNA (PMID 36331819)
- [perfluorooctane sulfonic acid co-treated with Cellulose] results in decreased expression of SRPRA mRNA (PMID 36331819)
- [perfluorooctane sulfonic acid co-treated with Cellulose] results in increased expression of SRPRB mRNA (PMID 36331819)
- [perfluorooctane sulfonic acid co-treated with Cellulose] results in decreased expression of SRRT mRNA (PMID 36331819)
- [perfluorooctane sulfonic acid co-treated with Cellulose] results in decreased expression of SRSF4 mRNA (PMID 36331819)
- [perfluorooctane sulfonic acid co-treated with Cellulose] results in increased expression of SRXN1 mRNA (PMID 36331819)
- [perfluorooctane sulfonic acid co-treated with Cellulose] results in increased expression of SSB mRNA (PMID 36331819)
- [perfluorooctane sulfonic acid co-treated with Cellulose] results in increased expression of SSBP1 mRNA (PMID 36331819)
- [perfluorooctane sulfonic acid co-treated with Cellulose] results in increased expression of SSBP4 mRNA (PMID 36331819)
- [perfluorooctane sulfonic acid co-treated with Cellulose] results in increased expression of SSC4D mRNA (PMID 36331819)
- [perfluorooctane sulfonic acid co-treated with Cellulose] results in increased expression of ST13 mRNA (PMID 36331819)
- [perfluorooctane sulfonic acid co-treated with Cellulose] results in decreased expression of ST3GAL3 mRNA (PMID 36331819)
- [perfluorooctane sulfonic acid co-treated with Cellulose] results in decreased expression of ST3GAL4 mRNA (PMID 36331819)
- [perfluorooctane sulfonic acid co-treated with Cellulose] results in decreased expression of ST3GAL5 mRNA (PMID 36331819)
- [perfluorooctane sulfonic acid co-treated with Cellulose] results in decreased expression of ST6GALNAC6 mRNA (PMID 36331819)
- [perfluorooctane sulfonic acid co-treated with Cellulose] results in decreased expression of STAG2 mRNA (PMID 36331819)
- [perfluorooctane sulfonic acid co-treated with Cellulose] results in increased expression of STAMBPL1 mRNA (PMID 36331819)
- [perfluorooctane sulfonic acid co-treated with Cellulose] results in decreased expression of STAP1 mRNA (PMID 36331819)
- [perfluorooctane sulfonic acid co-treated with Cellulose] results in decreased expression of STARD13 mRNA (PMID 36331819)
- [perfluorooctane sulfonic acid co-treated with Cellulose] results in increased expression of STARD3NL mRNA (PMID 36331819)
- [perfluorooctane sulfonic acid co-treated with Cellulose] results in decreased expression of STARD4 mRNA (PMID 36331819)
- [perfluorooctane sulfonic acid co-treated with Cellulose] results in increased expression of STARD5 mRNA (PMID 36331819)
- [perfluorooctane sulfonic acid co-treated with Cellulose] results in decreased expression of STARD8 mRNA (PMID 36331819)
- [perfluorooctane sulfonic acid co-treated with Cellulose] results in decreased expression of STAT1 mRNA (PMID 36331819)
- [perfluorooctane sulfonic acid co-treated with Cellulose] results in decreased expression of STAT2 mRNA (PMID 36331819)
- [perfluorooctane sulfonic acid co-treated with Cellulose] results in decreased expression of STAT5A mRNA (PMID 36331819)
- [perfluorooctane sulfonic acid co-treated with Cellulose] results in decreased expression of STAT5B mRNA (PMID 36331819)
- [perfluorooctane sulfonic acid co-treated with Cellulose] results in increased expression of STBD1 mRNA (PMID 36331819)
- [perfluorooctane sulfonic acid co-treated with Cellulose] results in increased expression of STEAP2 mRNA (PMID 36331819)
- [perfluorooctane sulfonic acid co-treated with Cellulose] results in decreased expression of STEAP4 mRNA (PMID 36331819)
- [perfluorooctane sulfonic acid co-treated with Cellulose] results in increased expression of STIL mRNA (PMID 36331819)
- [perfluorooctane sulfonic acid co-treated with Cellulose] results in decreased expression of STIM1 mRNA (PMID 36331819)
- [perfluorooctane sulfonic acid co-treated with Cellulose] results in increased expression of STK10 mRNA (PMID 36331819)
- [perfluorooctane sulfonic acid co-treated with Cellulose] results in decreased expression of STK16 mRNA (PMID 36331819)
- [perfluorooctane sulfonic acid co-treated with Cellulose] results in decreased expression of STK38 mRNA (PMID 36331819)
- [perfluorooctane sulfonic acid co-treated with Cellulose] results in decreased expression of STK38L mRNA (PMID 36331819)
- [perfluorooctane sulfonic acid co-treated with Cellulose] results in increased expression of STK39 mRNA (PMID 36331819)
- [perfluorooctane sulfonic acid co-treated with Cellulose] results in decreased expression of STK4 mRNA (PMID 36331819)
- [perfluorooctane sulfonic acid co-treated with Cellulose] results in increased expression of STMN1 mRNA (PMID 36331819)
- [perfluorooctane sulfonic acid co-treated with Cellulose] results in increased expression of STOML1 mRNA (PMID 36331819)
- [perfluorooctane sulfonic acid co-treated with Cellulose] results in decreased expression of STON1 mRNA (PMID 36331819)
- [perfluorooctane sulfonic acid co-treated with Cellulose] results in decreased expression of STRA6L mRNA (PMID 36331819)
- [perfluorooctane sulfonic acid co-treated with Cellulose] results in increased expression of STRADA mRNA (PMID 36331819)
- [perfluorooctane sulfonic acid co-treated with Cellulose] results in increased expression of STRADB mRNA (PMID 36331819)
- [perfluorooctane sulfonic acid co-treated with Cellulose] results in increased expression of STRAP mRNA (PMID 36331819)
- [perfluorooctane sulfonic acid co-treated with Cellulose] results in increased expression of STRBP mRNA (PMID 36331819)
- [perfluorooctane sulfonic acid co-treated with Cellulose] results in decreased expression of STX1B mRNA (PMID 36331819)
- [perfluorooctane sulfonic acid co-treated with Cellulose] results in increased expression of STX3 mRNA (PMID 36331819)
- [perfluorooctane sulfonic acid co-treated with Cellulose] results in decreased expression of STX5A mRNA (PMID 36331819)
- [perfluorooctane sulfonic acid co-treated with Cellulose] results in decreased expression of SUCLA2 mRNA (PMID 36331819)
- [perfluorooctane sulfonic acid co-treated with Cellulose] results in increased expression of SUCLG1 mRNA (PMID 36331819)
- [perfluorooctane sulfonic acid co-treated with Cellulose] results in increased expression of SUCLG2 mRNA (PMID 36331819)
- [perfluorooctane sulfonic acid co-treated with Cellulose] results in increased expression of SUCO mRNA (PMID 36331819)
- [perfluorooctane sulfonic acid co-treated with Cellulose] results in decreased expression of SUDS3 mRNA (PMID 36331819)
- [perfluorooctane sulfonic acid co-treated with Cellulose] results in increased expression of SUGCT mRNA (PMID 36331819)
- [perfluorooctane sulfonic acid co-treated with Cellulose] results in increased expression of SULF2 mRNA (PMID 36331819)
- [perfluorooctane sulfonic acid co-treated with Cellulose] results in decreased expression of SULT1A1 mRNA (PMID 36331819)
- [perfluorooctane sulfonic acid co-treated with Cellulose] results in increased expression of SULT1C2 mRNA (PMID 36331819)
- [perfluorooctane sulfonic acid co-treated with Cellulose] results in increased expression of SULT1D1 mRNA (PMID 36331819)
- [perfluorooctane sulfonic acid co-treated with Cellulose] results in increased expression of SULT1E1 mRNA (PMID 36331819)
- [perfluorooctane sulfonic acid co-treated with Cellulose] results in increased expression of SULT2A7 mRNA (PMID 36331819)
- [perfluorooctane sulfonic acid co-treated with Cellulose] results in decreased expression of SULT2A8 mRNA (PMID 36331819)
- [perfluorooctane sulfonic acid co-treated with Cellulose] results in decreased expression of SULT5A1 mRNA (PMID 36331819)
- [perfluorooctane sulfonic acid co-treated with Cellulose] results in increased expression of SUMO1 mRNA (PMID 36331819)
- [perfluorooctane sulfonic acid co-treated with Cellulose] results in decreased expression of SUN2 mRNA (PMID 36331819)
- [perfluorooctane sulfonic acid co-treated with Cellulose] results in increased expression of SUPT3 mRNA (PMID 36331819)
- [perfluorooctane sulfonic acid co-treated with Cellulose] results in increased expression of SUPV3L1 mRNA (PMID 36331819)
- [perfluorooctane sulfonic acid co-treated with Cellulose] results in decreased expression of SUSD4 mRNA (PMID 36331819)
- [perfluorooctane sulfonic acid co-treated with Cellulose] results in increased expression of SWI5 mRNA (PMID 36331819)
- [perfluorooctane sulfonic acid co-treated with Cellulose] results in decreased expression of SWT1 mRNA (PMID 36331819)
- [perfluorooctane sulfonic acid co-treated with Cellulose] results in increased expression of SYAP1 mRNA (PMID 36331819)
- [perfluorooctane sulfonic acid co-treated with Cellulose] results in decreased expression of SYNE4 mRNA (PMID 36331819)
- [perfluorooctane sulfonic acid co-treated with Cellulose] results in increased expression of SYNGR2 mRNA (PMID 36331819)
- [perfluorooctane sulfonic acid co-treated with Cellulose] results in decreased expression of SYNJ1 mRNA (PMID 36331819)
- [perfluorooctane sulfonic acid co-treated with Cellulose] results in increased expression of SYNJ2 mRNA (PMID 36331819)
- [perfluorooctane sulfonic acid co-treated with Cellulose] results in increased expression of SYS1 mRNA (PMID 36331819)
- [perfluorooctane sulfonic acid co-treated with Cellulose] results in increased expression of SYT14 mRNA (PMID 36331819)
- [perfluorooctane sulfonic acid co-treated with Cellulose] results in decreased expression of SYT3 mRNA (PMID 36331819)
- [perfluorooctane sulfonic acid co-treated with Cellulose] results in decreased expression of SZRD1 mRNA (PMID 36331819)
- [perfluorooctane sulfonic acid co-treated with Cellulose] results in decreased expression of SZT2 mRNA (PMID 36331819)
- [perfluorooctane sulfonic acid co-treated with Cellulose] results in decreased expression of TAB2 mRNA (PMID 36331819)
- [perfluorooctane sulfonic acid co-treated with Cellulose] results in decreased expression of TAF1 mRNA (PMID 36331819)
- [perfluorooctane sulfonic acid co-treated with Cellulose] results in increased expression of TAF1D mRNA (PMID 36331819)
- [perfluorooctane sulfonic acid co-treated with Cellulose] results in increased expression of TAFA2 mRNA (PMID 36331819)
- [perfluorooctane sulfonic acid co-treated with Cellulose] results in increased expression of TAFA5 mRNA (PMID 36331819)
- [perfluorooctane sulfonic acid co-treated with Cellulose] results in increased expression of TAGLN2 mRNA (PMID 36331819)
- [perfluorooctane sulfonic acid co-treated with Cellulose] results in increased expression of TALDO1 mRNA (PMID 36331819)
- [perfluorooctane sulfonic acid co-treated with Cellulose] results in decreased expression of TAOK3 mRNA (PMID 36331819)
- [perfluorooctane sulfonic acid co-treated with Cellulose] results in increased expression of TAPBP mRNA (PMID 36331819)
- [perfluorooctane sulfonic acid co-treated with Cellulose] results in decreased expression of TAPT1 mRNA (PMID 36331819)
- [perfluorooctane sulfonic acid co-treated with Cellulose] results in decreased expression of TARS1 mRNA (PMID 36331819)
- [perfluorooctane sulfonic acid co-treated with Cellulose] results in increased expression of TARS2 mRNA (PMID 36331819)
- [perfluorooctane sulfonic acid co-treated with Cellulose] results in decreased expression of TAT mRNA (PMID 36331819)
- [perfluorooctane sulfonic acid co-treated with Cellulose] results in decreased expression of TATDN2 mRNA (PMID 36331819)
- [perfluorooctane sulfonic acid co-treated with Cellulose] results in increased expression of TBC1D1 mRNA (PMID 36331819)
- [perfluorooctane sulfonic acid co-treated with Cellulose] results in decreased expression of TBC1D16 mRNA (PMID 36331819)
- [perfluorooctane sulfonic acid co-treated with Cellulose] results in decreased expression of TBC1D30 mRNA (PMID 36331819)
- [perfluorooctane sulfonic acid co-treated with Cellulose] results in increased expression of TBC1D7 mRNA (PMID 36331819)
- [perfluorooctane sulfonic acid co-treated with Cellulose] results in decreased expression of TBC1D8 mRNA (PMID 36331819)
- [perfluorooctane sulfonic acid co-treated with Cellulose] results in decreased expression of TBC1D8B mRNA (PMID 36331819)
- [perfluorooctane sulfonic acid co-treated with Cellulose] results in increased expression of TBC1D9B mRNA (PMID 36331819)
- [perfluorooctane sulfonic acid co-treated with Cellulose] results in increased expression of TBCB mRNA (PMID 36331819)
- [perfluorooctane sulfonic acid co-treated with Cellulose] results in increased expression of TBCEL mRNA (PMID 36331819)
- [perfluorooctane sulfonic acid co-treated with Cellulose] results in increased expression of TBL1XR1 mRNA (PMID 36331819)
- [perfluorooctane sulfonic acid co-treated with Cellulose] results in decreased expression of TBX3 mRNA (PMID 36331819)
- [perfluorooctane sulfonic acid co-treated with Cellulose] results in decreased expression of TBX3OS1 mRNA (PMID 36331819)
- [perfluorooctane sulfonic acid co-treated with Cellulose] results in increased expression of TC2N mRNA (PMID 36331819)
- [perfluorooctane sulfonic acid co-treated with Cellulose] results in increased expression of TCEAL8 mRNA (PMID 36331819)
- [perfluorooctane sulfonic acid co-treated with Cellulose] results in decreased expression of TCEAL9 mRNA (PMID 36331819)
- [perfluorooctane sulfonic acid co-treated with Cellulose] results in decreased expression of TCF12 mRNA (PMID 36331819)
- [perfluorooctane sulfonic acid co-treated with Cellulose] results in decreased expression of TCF20 mRNA (PMID 36331819)
- [perfluorooctane sulfonic acid co-treated with Cellulose] results in increased expression of TCF21 mRNA (PMID 36331819)
- [perfluorooctane sulfonic acid co-treated with Cellulose] results in increased expression of TCF24 mRNA (PMID 36331819)
- [perfluorooctane sulfonic acid co-treated with Cellulose] results in decreased expression of TCF7 mRNA (PMID 36331819)
- [perfluorooctane sulfonic acid co-treated with Cellulose] results in decreased expression of TCF7L2 mRNA (PMID 36331819)
- [perfluorooctane sulfonic acid co-treated with Cellulose] results in decreased expression of TCIM mRNA (PMID 36331819)
- [perfluorooctane sulfonic acid co-treated with Cellulose] results in increased expression of TCN2 mRNA (PMID 36331819)
- [perfluorooctane sulfonic acid co-treated with Cellulose] results in increased expression of TCP11L1 mRNA (PMID 36331819)
- [perfluorooctane sulfonic acid co-treated with Cellulose] results in decreased expression of TEC mRNA (PMID 36331819)
- [perfluorooctane sulfonic acid co-treated with Cellulose] results in increased expression of TEDC1 mRNA (PMID 36331819)
- [perfluorooctane sulfonic acid co-treated with Cellulose] results in decreased expression of TEDC2 mRNA (PMID 36331819)
- [perfluorooctane sulfonic acid co-treated with Cellulose] results in increased expression of TEFM mRNA (PMID 36331819)
- [perfluorooctane sulfonic acid co-treated with Cellulose] results in increased expression of TELO2 mRNA (PMID 36331819)
- [perfluorooctane sulfonic acid co-treated with Cellulose] results in decreased expression of TENT4A mRNA (PMID 36331819)
- [perfluorooctane sulfonic acid co-treated with Cellulose] results in decreased expression of TENT5A mRNA (PMID 36331819)
- [perfluorooctane sulfonic acid co-treated with Cellulose] results in increased expression of TES mRNA (PMID 36331819)
- [perfluorooctane sulfonic acid co-treated with Cellulose] results in decreased expression of TESK2 mRNA (PMID 36331819)
- [perfluorooctane sulfonic acid co-treated with Cellulose] results in decreased expression of TET3 mRNA (PMID 36331819)
- [perfluorooctane sulfonic acid co-treated with Cellulose] results in increased expression of TEX264 mRNA (PMID 36331819)
- [perfluorooctane sulfonic acid co-treated with Cellulose] results in increased expression of TFCP2L1 mRNA (PMID 36331819)
- [perfluorooctane sulfonic acid co-treated with Cellulose] results in increased expression of TFDP1 mRNA (PMID 36331819)
- [perfluorooctane sulfonic acid co-treated with Cellulose] results in decreased expression of TFDP2 mRNA (PMID 36331819)
- [perfluorooctane sulfonic acid co-treated with Cellulose] results in increased expression of TFEC mRNA (PMID 36331819)
- [perfluorooctane sulfonic acid co-treated with Cellulose] results in decreased expression of TFF3 mRNA (PMID 36331819)
- [perfluorooctane sulfonic acid co-treated with Cellulose] results in decreased expression of TFIP11 mRNA (PMID 36331819)
- [perfluorooctane sulfonic acid co-treated with Cellulose] results in decreased expression of TFR2 mRNA (PMID 36331819)
- [perfluorooctane sulfonic acid co-treated with Cellulose] results in increased expression of TFRC mRNA (PMID 36331819)
- [perfluorooctane sulfonic acid co-treated with Cellulose] results in decreased expression of TG mRNA (PMID 36331819)
- [perfluorooctane sulfonic acid co-treated with Cellulose] results in increased expression of TGFB1 mRNA (PMID 36331819)
- [perfluorooctane sulfonic acid co-treated with Cellulose] results in increased expression of TGFB1I1 mRNA (PMID 36331819)
- [perfluorooctane sulfonic acid co-treated with Cellulose] results in increased expression of TGFB2 mRNA (PMID 36331819)
- [perfluorooctane sulfonic acid co-treated with Cellulose] results in increased expression of TGFBR2 mRNA (PMID 36331819)
- [perfluorooctane sulfonic acid co-treated with Cellulose] results in increased expression of TGM2 mRNA (PMID 36331819)
- [perfluorooctane sulfonic acid co-treated with Cellulose] results in increased expression of TGM3 mRNA (PMID 36331819)
- [perfluorooctane sulfonic acid co-treated with Cellulose] results in decreased expression of THAP1 mRNA (PMID 36331819)
- [perfluorooctane sulfonic acid co-treated with Cellulose] results in increased expression of THAP4 mRNA (PMID 36331819)
- [perfluorooctane sulfonic acid co-treated with Cellulose] results in decreased expression of THEM4 mRNA (PMID 36331819)
- [perfluorooctane sulfonic acid co-treated with Cellulose] results in decreased expression of THEM5 mRNA (PMID 36331819)
- [perfluorooctane sulfonic acid co-treated with Cellulose] results in increased expression of THEM6 mRNA (PMID 36331819)
- [perfluorooctane sulfonic acid co-treated with Cellulose] results in increased expression of THEM7 mRNA (PMID 36331819)
- [perfluorooctane sulfonic acid co-treated with Cellulose] results in increased expression of THEMIS mRNA (PMID 36331819)
- [perfluorooctane sulfonic acid co-treated with Cellulose] results in increased expression of THNSL1 mRNA (PMID 36331819)
- [perfluorooctane sulfonic acid co-treated with Cellulose] results in increased expression of THNSL2 mRNA (PMID 36331819)
- [perfluorooctane sulfonic acid co-treated with Cellulose] results in increased expression of THOC1 mRNA (PMID 36331819)
- [perfluorooctane sulfonic acid co-treated with Cellulose] results in increased expression of THOP1 mRNA (PMID 36331819)
- [perfluorooctane sulfonic acid co-treated with Cellulose] results in decreased expression of THRA mRNA (PMID 36331819)
- [perfluorooctane sulfonic acid co-treated with Cellulose] results in decreased expression of THTPA mRNA (PMID 36331819)
- [perfluorooctane sulfonic acid co-treated with Cellulose] results in increased expression of THUMPD3 mRNA (PMID 36331819)
- [perfluorooctane sulfonic acid co-treated with Cellulose] results in increased expression of THYN1 mRNA (PMID 36331819)
- [perfluorooctane sulfonic acid co-treated with Cellulose] results in increased expression of TIAM2 mRNA (PMID 36331819)
- [perfluorooctane sulfonic acid co-treated with Cellulose] results in decreased expression of TIE1 mRNA (PMID 36331819)
- [perfluorooctane sulfonic acid co-treated with Cellulose] results in increased expression of TIFA mRNA (PMID 36331819)
- [perfluorooctane sulfonic acid co-treated with Cellulose] results in decreased expression of TIMELESS mRNA (PMID 36331819)
- [perfluorooctane sulfonic acid co-treated with Cellulose] results in increased expression of TIMM10 mRNA (PMID 36331819)
- [perfluorooctane sulfonic acid co-treated with Cellulose] results in increased expression of TIMM13 mRNA (PMID 36331819)
- [perfluorooctane sulfonic acid co-treated with Cellulose] results in increased expression of TIMM50 mRNA (PMID 36331819)
- [perfluorooctane sulfonic acid co-treated with Cellulose] results in increased expression of TIMM8A1 mRNA (PMID 36331819)
- [perfluorooctane sulfonic acid co-treated with Cellulose] results in increased expression of TIMP1 mRNA (PMID 36331819)
- [perfluorooctane sulfonic acid co-treated with Cellulose] results in increased expression of TINAG mRNA (PMID 36331819)
- [perfluorooctane sulfonic acid co-treated with Cellulose] results in increased expression of TKT mRNA (PMID 36331819)
- [perfluorooctane sulfonic acid co-treated with Cellulose] results in decreased expression of TLCD2 mRNA (PMID 36331819)
- [perfluorooctane sulfonic acid co-treated with Cellulose] results in decreased expression of TLCD4 mRNA (PMID 36331819)
- [perfluorooctane sulfonic acid co-treated with Cellulose] results in decreased expression of TLE1 mRNA (PMID 36331819)
- [perfluorooctane sulfonic acid co-treated with Cellulose] results in increased expression of TLE3 mRNA (PMID 36331819)
- [perfluorooctane sulfonic acid co-treated with Cellulose] results in decreased expression of TLK1 mRNA (PMID 36331819)
- [perfluorooctane sulfonic acid co-treated with Cellulose] results in decreased expression of TLR12 mRNA (PMID 36331819)
- [perfluorooctane sulfonic acid co-treated with Cellulose] results in increased expression of TLR7 mRNA (PMID 36331819)
- [perfluorooctane sulfonic acid co-treated with Cellulose] results in decreased expression of TM2D3 mRNA (PMID 36331819)
- [perfluorooctane sulfonic acid co-treated with Cellulose] results in increased expression of TM4SF1 mRNA (PMID 36331819)
- [perfluorooctane sulfonic acid co-treated with Cellulose] results in increased expression of TM4SF4 mRNA (PMID 36331819)
- [perfluorooctane sulfonic acid co-treated with Cellulose] results in decreased expression of TM7SF2 mRNA (PMID 36331819)
- [perfluorooctane sulfonic acid co-treated with Cellulose] results in decreased expression of TM9SF1 mRNA (PMID 36331819)
- [perfluorooctane sulfonic acid co-treated with Cellulose] results in decreased expression of TM9SF3 mRNA (PMID 36331819)
- [perfluorooctane sulfonic acid co-treated with Cellulose] results in increased expression of TMA16 mRNA (PMID 36331819)
- [perfluorooctane sulfonic acid co-treated with Cellulose] results in increased expression of TMBIM1 mRNA (PMID 36331819)
- [perfluorooctane sulfonic acid co-treated with Cellulose] results in increased expression of TMBIM4 mRNA (PMID 36331819)
- [perfluorooctane sulfonic acid co-treated with Cellulose] results in increased expression of TMC6 mRNA (PMID 36331819)
- [perfluorooctane sulfonic acid co-treated with Cellulose] results in decreased expression of TMC7 mRNA (PMID 36331819)
- [perfluorooctane sulfonic acid co-treated with Cellulose] results in decreased expression of TMCC3 mRNA (PMID 36331819)
- [perfluorooctane sulfonic acid co-treated with Cellulose] results in increased expression of TMED3 mRNA (PMID 36331819)
- [perfluorooctane sulfonic acid co-treated with Cellulose] results in decreased expression of TMED4 mRNA (PMID 36331819)
- [perfluorooctane sulfonic acid co-treated with Cellulose] results in decreased expression of TMED5 mRNA (PMID 36331819)
- [perfluorooctane sulfonic acid co-treated with Cellulose] results in increased expression of TMEM102 mRNA (PMID 36331819)
- [perfluorooctane sulfonic acid co-treated with Cellulose] results in decreased expression of TMEM104 mRNA (PMID 36331819)
- [perfluorooctane sulfonic acid co-treated with Cellulose] results in decreased expression of TMEM120A mRNA (PMID 36331819)
- [perfluorooctane sulfonic acid co-treated with Cellulose] results in increased expression of TMEM123 mRNA (PMID 36331819)
- [perfluorooctane sulfonic acid co-treated with Cellulose] results in decreased expression of TMEM127 mRNA (PMID 36331819)
- [perfluorooctane sulfonic acid co-treated with Cellulose] results in increased expression of TMEM129 mRNA (PMID 36331819)
- [perfluorooctane sulfonic acid co-treated with Cellulose] results in decreased expression of TMEM131 mRNA (PMID 36331819)
- [perfluorooctane sulfonic acid co-treated with Cellulose] results in decreased expression of TMEM131L mRNA (PMID 36331819)
- [perfluorooctane sulfonic acid co-treated with Cellulose] results in increased expression of TMEM134 mRNA (PMID 36331819)
- [perfluorooctane sulfonic acid co-treated with Cellulose] results in increased expression of TMEM150A mRNA (PMID 36331819)
- [perfluorooctane sulfonic acid co-treated with Cellulose] results in increased expression of TMEM161A mRNA (PMID 36331819)
- [perfluorooctane sulfonic acid co-treated with Cellulose] results in decreased expression of TMEM163 mRNA (PMID 36331819)
- [perfluorooctane sulfonic acid co-treated with Cellulose] results in increased expression of TMEM176A mRNA (PMID 36331819)
- [perfluorooctane sulfonic acid co-treated with Cellulose] results in increased expression of TMEM176B mRNA (PMID 36331819)
- [perfluorooctane sulfonic acid co-treated with Cellulose] results in decreased expression of TMEM183A mRNA (PMID 36331819)
- [perfluorooctane sulfonic acid co-treated with Cellulose] results in increased expression of TMEM184A mRNA (PMID 36331819)
- [perfluorooctane sulfonic acid co-treated with Cellulose] results in increased expression of TMEM184C mRNA (PMID 36331819)
- [perfluorooctane sulfonic acid co-treated with Cellulose] results in increased expression of TMEM186 mRNA (PMID 36331819)
- [perfluorooctane sulfonic acid co-treated with Cellulose] results in decreased expression of TMEM19 mRNA (PMID 36331819)
- [perfluorooctane sulfonic acid co-treated with Cellulose] results in increased expression of TMEM192 mRNA (PMID 36331819)
- [perfluorooctane sulfonic acid co-treated with Cellulose] results in increased expression of TMEM200A mRNA (PMID 36331819)
- [perfluorooctane sulfonic acid co-treated with Cellulose] results in increased expression of TMEM204 mRNA (PMID 36331819)
- [perfluorooctane sulfonic acid co-treated with Cellulose] results in increased expression of TMEM205 mRNA (PMID 36331819)
- [perfluorooctane sulfonic acid co-treated with Cellulose] results in increased expression of TMEM209 mRNA (PMID 36331819)
- [perfluorooctane sulfonic acid co-treated with Cellulose] results in decreased expression of TMEM218 mRNA (PMID 36331819)
- [perfluorooctane sulfonic acid co-treated with Cellulose] results in increased expression of TMEM222 mRNA (PMID 36331819)
- [perfluorooctane sulfonic acid co-treated with Cellulose] results in increased expression of TMEM237 mRNA (PMID 36331819)
- [perfluorooctane sulfonic acid co-treated with Cellulose] results in decreased expression of TMEM25 mRNA (PMID 36331819)
- [perfluorooctane sulfonic acid co-treated with Cellulose] results in decreased expression of TMEM250 mRNA (PMID 36331819)
- [perfluorooctane sulfonic acid co-treated with Cellulose] results in increased expression of TMEM251 mRNA (PMID 36331819)
- [perfluorooctane sulfonic acid co-treated with Cellulose] results in decreased expression of TMEM252 mRNA (PMID 36331819)
- [perfluorooctane sulfonic acid co-treated with Cellulose] results in decreased expression of TMEM256 mRNA (PMID 36331819)
